# ASAP2
Type: protein
Organism: Homo sapiens
Identifier: O43150
Protein name: Arf-GAP with SH3 domain, ANK repeat and PH domain-containing protein 2

Curated causal relations that act on it:
1. PTK2B (Protein-tyrosine kinase 2-beta) up-regulates the activity of ASAP2 by phosphorylation.
  Evidence (PMID 10022920; Homo sapiens, HEK-293 cell): Tyrosine phosphorylation of Pap by Pyk2 or Src kinases. We have identified a new Pyk2 binding protein designated Pap. Pap is a multidomain protein composed of an N-terminal alpha-helical region with a coiled-coil motif, followed by a pleckstrin homology domain, an Arf-GAP domain, an ankyrin homology region, a proline-rich region, and a C-terminal SH3 domain. We demonstrate that Pap forms a stable complex with Pyk2 and that activation of Pyk2 leads to tyrosine phosphorylation of Pap in living cells.